prohormone (cpd28533) in ModelSEED biochemistry

Synonyms: a prohormone

MetaCyc prohormone

Consumed in:
- H2O + prohormone <=> Hormones (rxn18133, EC 3.4.23.17)
- H2O + prohormone <=> 2 Peptides-holder (rxn40805, EC 3.4.23.17)